IL1 signaling
Organism: Homo sapiens. WikiPathways WP195.
Classified as: signaling pathway in the adaptive immune response; interleukin-1 signaling pathway; oxidative phosphorylation pathway; Interleukin mediated signaling pathway

The IL-1 family of cytokines currently consists of 11 members which are encoded by distinct genes and includes IL-1α, IL-1β, and the IL-1 Receptor antagonist (IL-1RA). The major role of IL-1 type cytokines is to control pro-inflammatory reactions in response to tissue injury - either due to pathogen-associated molecular patterns (PAMPs) or Danger associated molecular patterns (DAMPs). Interleukin-1 (IL-1), which includes IL-1α and IL-1β, plays a crucial role in many auto inflammatory diseases. IL- 1α and IL-1β are produced predominantly by macrophages and monocytes, and to a lesser extent by other cell types such as epithelial cells endothelial cells and fibroblasts. IL-1 alpha, is a membrane anchored protein which signals through autocrine or juxtracrine mechanisms where as the soluble IL-1β acts in a paracrine or systemic manner. Significant progress has been achieved in the study of the signaling events mediated by IL-1 and the processes they control. Involvement of IL-1α or IL-1β in host responses to infections caused by intracellular microorganisms such as Mycobacterium tuberculosis as well as in autoinflammatory diseases makes its signaling components important candidates for drug targetting for these diseases. The two forms of IL-1 (IL-1α and IL-1β) bind to the same cellular receptor, the Type I IL- 1 receptor (IL-1RI) to induce signaling. Upon receptor engagement, IL-1R1 forms a heterodimer with IL-1 receptor accessory protein (IL-1RAcP), which functions as a co receptor. IL-1RAcP cannot bind directly to IL-1 but is essential for IL-1-mediated signaling. Binding of IL-1 to this receptor complex leads to the activation of the transcription factor NF-κB through different signaling mechanisms. Two IL-1 receptor-associated kinases, IRAK-1 and IRAK-2 have been implicated in the activation of NF-κB. IRAK 1 and 2 functions as adapter proteins and protein kinases to transmit downstream signals. It recruits TRAF6 to the IL-1 receptor complex via an interaction with IL-1RAcP. Oligomerization of TRAF6 and subsequent formation of TAK1 and MEKK3 signaling complexes relays the signal via NF-κB-inducing kinase (NIK) to two I-kappaB kinases (IKK-1 and -2), leading to NF-kappaB activation. Activation of other mitogen activated protein kinases, including JNKs and p38 MAPK through various MAP2Ks also play important roles in mediating IL-1 responses by activating transcription through the AP-1 transcription factor. The above mentioned signaling events co-operatively induce the expression of IL-1 target genes such as CCL2, IL-8 and IL-6. The interactions and intersections between canonical and non-canonical Interleukin-1 signaling systems are depicted in the pathway map. Regulation of IL-1 signaling can be brought about by various mechanisms. The IL-1 family member IL-1RA can bind to the IL1-R1 receptor with similar affinity as IL-1α and β, but is incapable of activating the signaling response. The type II IL-1 receptor can bind to IL-1 alpha and beta but lacks signaling capacity. The naturally occurring 'shed' domains of the extracellular IL-1 receptor chains (IL-1RI, IL-1RII and IL- 1RAcP) also act as inhibitors of IL-1 signaling. In the cell, IL-1R binds to toll- interacting protein (TOLLIP), which results in the inhibition of IRAK1 and by promoting efficient degradation of IL-1R by targeting the internalized receptor to endosomes. Other mechanisms such as p38MAPK mediated phosphorylation of TAB1 which results in the inactivation of TAK1, and expression of genes including MAPK phosphatase 1 (MKP-1) and Inhibitor of kappa B alpha (NFKBIA) that inhibit IL-1 signaling components also serve as negative regulators of IL-1 signaling.

Please access this pathway at NetSlim database.

If you use this pathway, please cite following paper:
Kandasamy, K., Mohan, S. S., Raju, R., Keerthikumar, S., Kumar, G. S. S., Venugopal, A. K., Telikicherla, D., Navarro, J. D., Mathivanan, S., Pecquet, C., Gollapudi, S. K., Tattikota, S. G., Mohan, S., Padhukasahasram, H., Subbannayya, Y., Goel, R., Jacob, H. K. C., Zhong, J., Sekhar, R., Nanjappa, V., Balakrishnan, L., Subbaiah, R., Ramachandra, Y. L., Rahiman, B. A., Prasad, T. S. K., Lin, J., Houtman, J. C. D., Desiderio, S., Renauld, J., Constantinescu, S. N., Ohara, O., Hirano, T., Kubo, M., Singh, S., Khatri, P., Draghici, S., Bader, G. D., Sander, C., Leonard, W. J. and Pandey, A. (2010). NetPath: A public resource of curated signal transduction pathways. Genome Biology. 11:R3.

Interactions (the order is not curated; it follows the arrows of the diagram):
1. (IL1B, IL1RAP, IL1A, IL1R1) -> IRAK1 {Ub} (IL-1 stimulates the interaction of activated IRAK1 with IL1R1 in human osteosarcoma cells and in human 293 cells upon IL-1 stimulation.; IL-1 stimulates the interaction of activated IRAK1 with IL-1RAcP in a constitutive manner in 293 cells and promotes signaling.)
2. IRAK1 {Ub} -> TOLLIP (IL-1 stimulates the phosphorylation of TOLLIP by activated IRAK1 in 293-Luc cells.)
3. IRAK1 {Ub} -> IRAK2 (IL-1 stimulated active IRAK1 phosphorylates IRAK2 in 293 cells.)
4. IRAK1 {Ub} -> IRAK1 {Ub}
5. IRAK1 {Ub} -> IRAK3
6. IRAK1 {Ub} -> PELI2
7. IRAK1 {Ub} -> PELI1
8. IRAK1 {Ub} -> TRAF6 (IL-1 stimulates the recruitment of IRAK1 to IL-1 receptor complex, followed by interaction of activated IRAK1 with TRAF6 in 293T cells, leading to NFKB activation.)
9. IRAK2 -> IRAK2
10. IRAK2 -> TRAF6 (IL-1 stimulates the recruitment of IRAK2 to IL-1 receptor complex, followed by interaction of activated IRAK2 with TRAF6 in 293T cells, leading to NFKB activation.)
11. TRAF6 -> ECSIT (IL-1 stimulates the interaction of ECSIT with TRAF6 and promotes TRAF6 dependent IRAK mediated activation of NFKB in 293T cells.)
12. TRAF6 -> SQSTM1
13. ECSIT -> MAP3K1 {P} (IL-1 stimulates the interaction of the adapter protein ECSIT with MEKK1 in 293 cells.)
14. MAP3K1 {P} -> MAP2K7 {P} (dashed line)
15. MAP3K1 {P} -> MAP2K4 {P} (dashed line)
16. MAP2K7 {P} -> MAPK8 {P} (dashed line)
17. MAP2K4 {P} -> MAPK8 {P} (dashed line)
18. MAP2K4 {P} -> MAPK14 {P} (dashed line)
19. MAPK14 {P} -> MAPKAPK2 {P} (dashed line)
20. MAPK14 {P} -> MAPK14 {P} (dashed line)
21. MAPKAPK2 {P} -> HSPB2 {P} (dashed line)
22. MAPK14 {P} -> ATF2 {P}
23. ATF2 {P} -> JUN {P}
24. IRAK3 -> IRAK3
25. (IL1RAP, IL1R1) -> TOLLIP (IL-1 stimulates the recruitment of TOLLIP to the IL-1 receptor complex where it binds with IL-1RAcP in HEK293T cells.; IL-1 stimulates the interaction of recruited TOLLIP with type I IL-1 receptor and IL-1RAcP through IRAK recruitment and activation in HEK293T cells.)
26. (IL1RAP, IL1R1) -> MYD88 (IL-1 stimulates the recruitment of MYD88 to the IL-1 receptor complex, further associates with IL-1RAcP in 293T cells which results in the induction of NFKB activity.)
27. (IL1RAP, IL1R1) -> PTPN11 {P} (dashed line)
28. (IL1RAP, IL1R1) -> PIK3R1
29. (IL1RAP, IL1R1) -> IRAK2 (IL-1 induces the recruitment of IRAK2 to receptor leading to interaction via NH2 terminal segment with cytoplasmic domain of Type I IL-1 receptor in 293 cells.)
30. MYD88 -> IRAK4 (IL1A,IL1R1,IL1RAP,MYD88,IRAK4 forms a complex upon stimulation with IL-1 in mouse (EL4 6.1)cells.)
31. IRAK4 -> IRAK4
32. IRAK4 -> IRAK1 {Ub}
33. IRAK4 -> PELI1
34. IRAK4 -> TRAF6 {Ub} (IL-1 stimulates the interaction of activated IRAK4 with TRAF6 in 293 cells which results in the induction of NFKB activity.)
35. TRAF6 {Ub} -> PRKCZ (IL-1 stimulates the interaction of N-terminal domain of activated TRAF6 with PRKCZ in 293 cells.)
36. TRAF6 {Ub} -> TAB2 (IL-1 stimulates the ubiquitination of TAB2 by TRAF6 in 293 cells.)
37. PTPN11 {P} -> PLCG1 {P} (dashed line)
38. PLCG1 {P} -> Ca²⁺ (dashed line)
39. Ca²⁺ -> MAP2K2 {P} (dashed line)
40. MYD88 -> IRAK2
41. MYD88 -> IRAK1 {Ub} (IL-1 stimulates the recruitment of MYD88 to IL-1 functional receptor complex and subsequent association with underphosphorylated IRAK1 in 293 cells, thereby MYD88 participates in connecting receptors with a downstream kinase IRAK1.)
42. vesicle is linked to Ligand
43. PIK3R2 -> AKT1 {P} (dashed line)
44. TRAF6 -> MAP3K3 {P} (IL-1 stimulates the interaction of MAP3K3 and TRAF6 in mouse embryonic fibroblasts(MEF) cells.; RING and zinc finger domains of TRAF6 were involved in the activation of MEKK3)
45. MAP3K3 {P} -> MAP2K7 {P} (dashed line)
46. MAP3K3 {P} -> MAP2K3 {P} + IKBKG (dashed line)
47. MAP3K3 {P} -> MAP2K6 {P} (dashed line)
48. MAP2K3 {P} -> MAPK14 {P} (dashed line)
49. MAP2K6 {P} -> MAPK14 {P} (dashed line)
50. TRAF6 -> TAB3 (IL-1 stimulates the ubiquitination of TAB3 by TRAF6 in 293 cells.)
51. TRAF6 -> MAP3K7 {P} (IL-1 stimulates the polyubiquitination of TAK1 by TRAF6 in mouse embryonic fibroblasts (MEF) cells.)
52. MAP3K7 {P} -> MAP3K3 {P} (IL-1 stimulates the formation of a complex consisting of MAP3K3,TRAF6 and MAP3K7 in mouse embryonic fibroblasts cells.)
53. MAP3K7 {P} -> MAP3K7 {P}
54. MAP3K7 {P} -> MAP3K14
55. MAP3K7 {P} -> MAP2K4 {P} + MAP2K6 {P} + MAP2K3 {P} (dashed line)
56. MAP3K14 -> CHUK {P} (IL-1 stimulates the phosphorylation of NIK by activated TAK1, followed by its association with IKK-alpha in 293 cells. Thus, TAK1 induced activation of IKK-alpha is achieved through activation of NIK.)
57. CHUK {P} -> RELA {P} (p65 NFKB(RELA) is phosphorylated by IKK beta upon IL-1 stimulation in HeLa cells.)
58. RELA {P} -> RELA {P} (dashed line)
59. MAP3K2 {P} -> MAP2K4 {P} + MAP2K7 {P}
60. UBE2N -> TRAF6 {Ub}
61. MAP2K1 {P} -> MAPK1 {P} (dashed line)
62. IKBKB {P} -> NFKBIA {P} (IkappaB alpha (NFKBIA) undergoes phosphorylation upon IL-1 stimulation in HeLa cells.)
63. NFKBIA {P} -> NFKB1 {P}
64. NFKB1 {P} -> NFKB1 {P} (dashed line)
65. NFKB1 {P} drives transcription or translation of CCL2 RNA (NFKB activates MCP1 expression upon IL-1 stimulation.)
66. MAPK9 {P} -> MAPK8 {P} (dashed line)
67. REL {P} -> REL {P} (dashed line)
68. MAPK9 {P} -> JUN {P}
69. IL1RAP is linked to IL1RAP

Also drawn, without a connecting line: TRAF6 {Ub}; MAPK3 {P}

Genes and proteins (55): MAPK8, IKBKG, CHUK, REL, NFKB1, MAP2K2, MAP3K7, MAP3K2, MAP3K3, IL1B, MYD88, MAPKAPK2, IL1RAP, MAP2K3, PTPN11, RELA, IKBKB, MAPK14, MAP2K1, TOLLIP, UBE2V1, PLCG1, TRAF6, TAB2, TAB3, PRKCZ, PIK3R2, MAPK1, MAPK3, CCL2, NFKBIA, SQSTM1, HSPB2, MAP2K7, MAP2K4, MAP3K1, MAP3K14, ECSIT, IL1A, IL1R1, PIK3R1, TAB1, AKT1, PELI2, MAPK9, NFKBIB, PELI1, UBE2N, MAP2K6, IRAK4, IRAK1, IRAK3, IRAK2, JUN, ATF2

Metabolites: Ca²⁺

Diagram labels: Legend; mRNA; Protein; Enzyme complex; Protein-protein interaction; Protein - protein dissociation; Leads to through unknown mechanism; Positive regulation of gene expression; Negative regulation of gene expression; Auto catalysis; Label; Acetylation; Deacetylation; Phosphorylation; Dephosphorylation; Sumoylation; Desumoylation; Ubiquitination; Deubiquitination; Methylation; Demethylation; Palmitoylation; Proteolytic cleavage; Inhibition; Transport; Induced catalysis; Phosphorylated protein; Ubiquitinated protein; Translocation; Plasma membrane; Cytoplasm; Extracellular; Endosome; Endoplasmic reticulum; Golgi apparatus; Mitochondrion; Nucleus
References:
- Kandasamy K et al. (2010) NetPath: a public resource of curated signal transduction pathways. Genome Biol. PMID 20067622